Suggested model to describe how drought-inducible OsbZIP23 regulates both light reactions and starch-sucrose pathway
Crosstalk between diurnal rhythm and water stress reveals an altered primary carbon flux into soluble sugars in drought-treated rice leaves. Seo-Woo Kim, et al. Sci Rep. 2017;7:8214. PMC5557844, F8

Suggested model to describe how drought-inducible OsbZIP23 regulates both light reactions and starch-sucrose pathway. Red boxes, genes showing diurnal expression pattern and up-regulated by drought; green boxes, diurnal genes down-regulated by drought. Genes encoding proteins interacting with OsbZIP23 are linked with circle-head lines; those encoding proteins regulated by bZIP23 are connected with triangle-head arrows. Pathways in solid-line rectangles were previously elucidated. Pathways bordered by rectangles with dotted lines include genes proposed here as part of crosstalk between diurnal expression and drought response.

Candidate Homo sapiens genes, from OCR of the figure and alias matching: TNFSF14, PSEN2, TFF1, TAS2R64P, GLIS3, MAPK11
